Pathway figure: Heterologous pathways to biofuels in Synechocystis
Paper: Computational metabolic engineering strategies for growth-coupled biofuel production by Synechocystis. Kiyan Shabestary, et al. Metab Eng Commun. 2016 Dec;3:216-226. PMC5779732, F1

Caption: Heterologous pathways to biofuels in Synechocystis. Blue, fermentative pathway ButFER is adapted from : Green, fatty-acid derived pathway Oct_FA adapted from . Yellow, Lim_TER limomene pathway from . Dashed arrows indicate reactions not present in iJN678. (For interpretation of the references to color in this figure legend, the reader is referred to the web version of this article.)
